Pathway figure: Potent Inhibition of E. coli DXP Synthase by a gem-Diaryl Bisubstrate Analog
Paper: Potent Inhibition of E. coli DXP Synthase by a gem-Diaryl Bisubstrate Analog. Lauren B. Coco, et al. ACS Infect Dis. 2024 Apr 12;10(4):1312-1326. PMC11019550, F1
Automatic matches of the figure's words to Homo sapiens gene names (unchecked): ARID4B, PLP1, PTHLH, PRDX5, PDXP, IDH1, IDH2

Caption: DXPS roles in bacterial central metabolism. The product DXP is used for synthesis of vitamins (ThDP and PLP) and isoprenoids. AlkylAPs inhibit DXPS catalysis, simultaneously impairing multiple metabolic pathways. Abbreviations: alkyl acetylphosphonates (alkylAPs); 1-deoxy-d-xylulose 5-phosphate (DXP) synthase (DXPS); dimethylallyl diphosphate (DMADP); isopentenyl diphosphate (IDP); methylerythritol phosphate (MEP); pyridoxal phosphate (PLP); thiamin diphosphate (ThDP); tricarboxylic acid (TCA); branched-chain amino acid (BCAA); and pentose phosphate pathway (PPP).
